TNFRSF8 (tumor necrosis factor receptor superfamily, member 8)
Signalling relations curated in SPIKE. Organism: Homo sapiens.

- Interacts with: TRAF2 (IP) [PMID 16713569]; TRAF1 (IP) [PMID 16713569]; BCL6 (Y2H) [PMID 17145710]